AMP biosynthesis via de novo pathway in Natronomonas pharaonis (strain ATCC 35678 / DSM 2160 / CIP 103997 / JCM 8858 / NBRC 14720 / NCIMB 2260 / Gabara) (Halobacterium pharaonis)

Class: Purine metabolism

Sub-pathway: AMP from IMP
Step 1 of 2: Adenylosuccinate synthetase, gene purA (NP_1530A), UniProt Q3ISN0, EC 6.3.4.4
  IMP + L-aspartate + GTP = N(6)-(1,2-dicarboxyethyl)-AMP + GDP + phosphate + 2 H(+) [RHEA:15753]
  Cofactors: Mg(2+)
  Location: Cytoplasm
  Function: Plays an important role in the de novo pathway of purine nucleotide biosynthesis. Catalyzes the first committed step in the biosynthesis of AMP from IMP.
  Evidence for the pathway: by sequence model
